superpathway of neomycin biosynthesis

Source: MetaCyc pathway diagram

Processes:
1. D-glucopyranose 6-phosphate => phosphate + 2-deoxy-L-scyllo-inosose
   catalysed by: BtrC; NeoC; KanC
2. gln + 2-deoxy-L-scyllo-inosose => 2-deoxy-scyllo-inosamine + 2-oxoglutaramate
   catalysed by: KanB; NeoB; BtrR
3. NAD(P)+ + 2-deoxy-scyllo-inosamine => 3-amino-2,3-dideoxy-scyllo-inosose + NAD(P)H + H+
   catalysed by: KanE; NeoA
4. 3-amino-2,3-dideoxy-scyllo-inosose + gln => 2-deoxystreptamine + 2-oxoglutaramate
   catalysed by: NeoB; KanB; BtrR
5. 2-deoxystreptamine + UDP-N-acetyl-α-D-glucosamine => UDP + 2'-N-acetylparomamine + H+
   catalysed by: NeoD; KanF; BtrM
6. H2O + 2'-N-acetylparomamine => paromamine + acetate
   catalysed by: BtrD; KanN; NeoL
7. O2 + paromamine => hydrogen peroxide + 6'-dehydroparomamine
   catalysed by: BtrQ; KanI; TacB; NeoG
8. glu + 6'-dehydroparomamine => neamine + 2-oxoglutarate
   catalysed by: BtrB; NeoN; KacL
9. PRPP + neamine => 5''-phosphoribostamycin + diphosphate
   catalysed by: BtrL; NeoM
10. 5''-phosphoribostamycin + H2O => ribostamycin + phosphate
   catalysed by: NeoI; BtrP
11. ribostamycin + UDP-N-acetyl-α-D-glucosamine => 2'''-acetyl-6'''-deamino-6'''-hydroxyneomycin C + H+ + UDP
   catalysed by: NeoK (needs or is activated by Mg2+) (inhibited by Cu2+, Zn2+)
12. H2O + 2'''-acetyl-6'''-deamino-6'''-hydroxyneomycin C => acetate + 6'''-deamino-6'''-hydroxyneomycin C
   catalysed by: NeoL
13. O2 + 6'''-deamino-6'''-hydroxyneomycin C => hydrogen peroxide + 6'''-deamino-6'''-oxoneomycin C
   catalysed by: NeoG
14. 6'''-deamino-6'''-oxoneomycin C + glu => neomycin C + 2-oxoglutarate
   catalysed by: NeoN
15. neomycin C => neomycin B

Identifier: PWY-7021
